# Phenylbutazone
KEGG compound C07440

Properties:
- Formula: C19H20N2O2
- Exact mass: 308.1525
- Mol weight: 308.37

Comment:
- Same as: D00510

Cross-references:
- CAS: 50-33-9
- PubChem: 9644
- PDB-CCD: P1Z[PDBj]
- NIKKAJI: J792G
